ERVFRD-1
Organism: Homo sapiens
Identifier: P60508
Protein name: Syncytin-2

Regulation collected from pathway and interaction resources:
AR (Androgen receptor) regulates transcription of ERVFRD-1 [HTRIdb; PMID 20610535]
GCM1 (Chorion-specific transcription factor GCMa) induces transcription of ERVFRD-1 [ExTRI, TRRUST, DoRothEA confidence D; PMID 20484742]

Intercellular roles and location: cell surface, extracellular, plasma membrane, plasma membrane transmembrane, transmembrane, transmembrane predicted